The Flavin-containing MonoOxygenase 2 (FMO2) Family (TC 9.B.470)

Transporter Classification Database family. Class 9: Incompletely Characterized Transport Systems; subclass 9.B: Putative transport proteins.

The Flavin-containing MonoOxygenase 2 (FMO2) Family FMO2 catalyzes the oxidative metabolism of numerous xenobiotics, including mainly therapeutic drugs and insecticides that contain a soft nucleophile, most commonly nitrogen or sulfur and participates to their bioactivation (Francois et al. 2009). It specifically catalyzes S-oxygenation of sulfur derived compounds such as thiourea-derived compounds, thioetherorganophosphates to their sulfenic acid (Henderson et al. 2004). In vitro, it catalyzes S-oxygenation of the second-line antitubercular drugs thiacetazone (TAZ) and ethionamide (ETA), forming a sulfinic acid and a carbodiimide via a postulated sulfenic acid intermediate (Francois et al. 2009). It also catalyzes S-oxygenation of the thioether-containing organophosphate insecticides, phorate and disulfoton and prevents pathological cardiac hypertrophy by maintaining the ER-mitochondria association through interaction with the IP3R2-Grp75-VDAC1 complex ().Xiao et al. 2025